KIF11
Type: protein
Organism: Homo sapiens
Identifier: P52732
Protein name: Kinesin-like protein KIF11

Curated causal relations that act on it:
1. PTEN (Phosphatidylinositol 3,4,5-trisphosphate 3-phosphatase and dual-specificity protein phosphatase PTEN) up-regulates the activity of KIF11 by dephosphorylation at Thr926 (LDIPTGTtPQRKSYL).
  Evidence (PMID 27492783; Homo sapiens): PTEN significantly reduces EG5 phosphorylation at Thr926 (XREF_FIG), suggesting PTEN may target this EG5 site for dephosphorylation.
2. CDK1 (Cyclin-dependent kinase 1) up-regulates KIF11 by phosphorylation at Thr926 (LDIPTGTtPQRKSYL).
  Evidence (PMID 9235942; Homo sapiens): The kinesin-related motor hseg5 is essential for centrosome separation, and its association with centrosomes appears to be regulated by phosphorylation of tail residue threonine 927 by the p34(cdc2) protein kinase.Phosphorylation also enhanced the specific binding of p150(glued) to the tail domain of hseg5 in vitro
3. CDK1 (Cyclin-dependent kinase 1) up-regulates the activity of KIF11 by phosphorylation at Thr926 (LDIPTGTtPQRKSYL).
  Evidence (PMID 19001501; Homo sapiens; done): Nek6 phosphorylated Eg5 at several sites in vitro and one of these sites, Ser1033, is phosphorylated in vivo during mitosis. Whereas CDK1 phosphorylates nearly all Eg5 at Thr926 during mitosis, Nek6 phosphorylates approximately 3% of Eg5, primarily at the spindle poles.
4. NEK6 (Serine/threonine-protein kinase Nek6) up-regulates the activity of KIF11 by phosphorylation at Ser1033 (GINTLERsKVEETTE).
  Evidence (PMID 19001501; Homo sapiens, U2-OS cell; done): Nek6 phosphorylated Eg5 at several sites in vitro and one of these sites, Ser1033, is phosphorylated in vivo during mitosis. Whereas CDK1 phosphorylates nearly all Eg5 at Thr926 during mitosis, Nek6 phosphorylates approximately 3% of Eg5, primarily at the spindle poles.
5. NEK7 (Serine/threonine-protein kinase Nek7) up-regulates the activity of KIF11 by phosphorylation at Ser1033 (GINTLERsKVEETTE).
  Evidence (PMID 29899413; Mus musculus, neuron; done): NEK7 regulates these processes in part through phosphorylation of the kinesin Eg5/KIF11, promoting its accumulation on microtubules in distal dendrites.
6. TPX2 (Targeting protein for Xklp2) down-regulates the activity of KIF11 by binding.
  Evidence (PMID 26018074): Dimeric, but not monomeric, Eg5 was differentially inhibited by full-length and truncated TPX2, demonstrating that dimerization or residues in the neck region are important for the interaction of TPX2 with Eg5.
7. 940929-33-9 (chemical) down-regulates KIF11 by chemical inhibition.
  Evidence (Other; Homo sapiens; Selleck)
8. ARRY-520 (chemical) down-regulates KIF11 by chemical inhibition.
  Evidence (Other; Homo sapiens; Selleck)
9. N-(3-aminopropyl)-N-[(1R)-1-[7-chloro-4-oxo-3-(phenylmethyl)-2-quinazolinyl]-2-methylpropyl]-4-methylbenzamide (chemical) down-regulates KIF11 by chemical inhibition.
  Evidence (Other; Homo sapiens; Selleck)